SynGO synapse annotation of Napepld
Organism: Mus musculus
Type: Gene Ontology causal activity model
Rationale: Figure 1: NAPEPLD antibody specificity validation using knockout mice. Figure 2: immunogold EM imaging of the ventromedial nucleus of the hypothalamus showed NAPEPLD particles at the plasma membrane of both pre- and post-synapses. Labeling was also observed inside the neuronal profiles (Fig. 2f), frequently associated with intracellular organelles such as the smooth endoplasmic reticulum (Fig. 2c).. Experimental description: M&M: "Six wild-type C57BL/6 N female mice (3-5 month old) were used in this study." antibody: polyclonal guinea-pig anti-NAPE-PLD antibody (4 μg/ml, Frontier Science co. Ltd, Shinko-nishi, Ishikari, Hokkaido, Japan) "Specificity of the NAPE-PLD immunostaining was assessed by the positive control in the hippocampus and in hippocampus of NAPE-PLD knock-out mice. ... Furthermore, the specificity of the NAPE-PLD antibody has also been confirmed in previous studies (Nyilas et al. 2008; Puente et al. 2011)."

Annotated activities:
1. activity of Napepld [PMID 24346263]
   occurs in: presynaptic membrane (part of hypothalamus) [PMID 24346263]

Gene products: Napepld